DSTYK (Homo sapiens): relations recorded in HumanCyc
The pairs below are inferred automatically from reactions and complexes. Any citations are for those, not for the pair itself.

DSTYK catalyses a step that follows the step catalysed by OGA [PMID 11788610].
DSTYK controls consumption of Protein serine.